MDGA1, MAM domain containing glycosylphosphatidylinositol anchor 1 (Homo sapiens)
============================================================

Lipid-related gene in the LIPID MAPS Proteome Database (LMP006798). Gene ID 266727. UniProt Q8NFP4.

Synonyms: GPIM; MAMDC3
Map Location: 6p21
GO process: brain development (ISS); cerebral cortex radially oriented cell migration (IEA); neuron migration (ISS); spinal cord association neuron differentiation (ISS)
GO component: anchored component of plasma membrane (IDA); extracellular space (IDA)
Domains: Concanavalin A-like lectin/glucanase domain; Fibronectin type III; Immunoglobulin I-set; Immunoglobulin subtype; Immunoglobulin subtype 2; Immunoglobulin-like domain; Immunoglobulin-like fold; MAM domain